Organism: Streptococcus pyogenes serotype M28 (strain MGAS6180)

Sub-pathway: S-adenosyl-L-methionine from L-methionine
Step 1 of 1: S-adenosylmethionine synthase, gene metK (M28_Spy1100), UniProt Q48SU7, EC 2.5.1.6
  L-methionine + ATP + H2O = S-adenosyl-L-methionine + phosphate + diphosphate [RHEA:21080]
  Cofactors: Mg(2+), K(+)
  Location: Cytoplasm
  Evidence for the pathway: by sequence model

Pathway: S-adenosyl-L-methionine biosynthesis (amino-acid biosynthesis) in Streptococcus pyogenes serotype M28 (strain MGAS6180).
